Complex: HRD1 complex
Species: Homo sapiens
Database: CORUM
Description: Hrd1 forms heterogeneous high-molecular-mass complexes with distinct stoichiometries. Here, components from fraction 12 (see suppl. figure S3A) were annotated.
Functions: endoplasmic reticulum membrane; response to endoplasmic reticulum stress
Cell line: HEK 293 cells
Purification: anti tag coimmunoprecipitation; molecular sieving
Reference: PMID 28411238

Subunits (13):
- AUP1 (AUP1 lipid droplet regulating VLDL assembly factor): Lipid droplet-regulating VLDL assembly factor AUP1
- BSG (basigin (Ok blood group)): Basigin
- DERL2 (derlin 2): Derlin-2
- ERLEC1 (endoplasmic reticulum lectin 1): Endoplasmic reticulum lectin 1
- ERLIN2 (ER lipid raft associated 2): Erlin-2
- FAF2 (Fas associated factor family member 2): FAS-associated factor 2
- FAM8A1 (family with sequence similarity 8 member A1): Protein FAM8A1
- HSP90B1 (heat shock protein 90 beta family member 1): Endoplasmin
- HSPA5 (heat shock protein family A (Hsp70) member 5): Endoplasmic reticulum chaperone BiP
- OS9 (OS9 endoplasmic reticulum lectin): Protein OS-9
- SEL1L (SEL1L adaptor subunit of SYVN1 ubiquitin ligase): Protein sel-1 homolog 1
- SYVN1 (synoviolin 1): E3 ubiquitin-protein ligase synoviolin
- UBE2J1 (ubiquitin conjugating enzyme E2 J1): Ubiquitin-conjugating enzyme E2 J1
